Curated chemical-gene interactions, Comparative Toxicogenomics Database
Organism: Danio rerio

The compound results in increased expression of mRNA:
- baxa, bcl2a, casp9, cyp3a65, gpx1a, hmox1a, il1b, nos2a, oclna, sod1, tlr2, tnfa, tp53 (PMID 29027214)

The compound results in decreased expression of mRNA:
- nppa, tbx5a (PMID 21215183)
- nfkb2 (PMID 29027214)

Interactions in context:
- [Teratogens results in increased abundance of the compound] which results in increased expression of CASP3 protein (PMID 37531284)
- Folic Acid inhibits the reaction [the compound results in decreased expression of NPPA mRNA] (PMID 21215183)
- SLCO1D1 protein results in increased transport of the compound (PMID 26055554)
- Folic Acid inhibits the reaction [the compound results in decreased expression of TBX5 mRNA] (PMID 21215183)

Effects on cell and tissue processes:
- [Teratogens results in increased abundance of the compound] which results in decreased cell population proliferation, in Embryo, Nonmammalian, Neural Crest (PMID 37531284)
- 5,6,7,8-tetrahydrofolic acid inhibits the reaction [the compound affects heart development], in Embryo, Nonmammalian, Heart (PMID 21215183)
- the compound affects heart development, in Embryo, Nonmammalian, Heart (PMID 21215183)
- [Teratogens results in increased abundance of the compound] which results in decreased neural crest cell migration, in Embryo, Nonmammalian, Neural Crest (PMID 37531284)
- [Teratogens results in increased abundance of the compound] which results in increased positive regulation of apoptotic process, in Embryo, Nonmammalian, Neural Crest (PMID 37531284)
- [Teratogens results in increased abundance of the compound] which results in increased positive regulation of cysteine-type endopeptidase activity involved in apoptotic process, in Embryo, Nonmammalian, Neural Crest (PMID 37531284)
- 5,6,7,8-tetrahydrofolic acid inhibits the reaction [the compound affects regulation of heart rate], in Embryo, Nonmammalian, Heart (PMID 21215183)
- the compound affects regulation of heart rate, in Embryo, Nonmammalian, Heart (PMID 21215183)

Compound: Methotrexate (MeSH D008727)
